Automatic matches of the figure's words to Homo sapiens gene names (unchecked): EHD1

Caption: Integration of environmental signals into spikelet initiation through florigen pathway. The florigen gene FT plays important role in response to environmental signals, including day length and temperature, which in turn promotes plant flowering by activating the expression of reproductive identity genes, such as MADS TFs SOC1 and AP1 in Arabidopsis, OsMADS15, OsMADS14 and OsMADS18 in rice, VRN1 in wheat and barley. The nucleotide variations of genes involved in florigen pathway, such as Hd1, DTH8, Ghd7 and DTH7 in rice, VRN3 and VRN1 in wheat and barley, as well as duplication of FT family genes contribute to environmental adaptation, and could be targeted in plant breeding
Paper: Molecular and genetic pathways for optimizing spikelet development and grain yield. Zheng Yuan, et al. aBIOTECH. 2020 Oct;1(4):276-292. PMC9590455, F3
Pathway figure: Molecular and genetic pathways for optimizing spikelet development and grain yield
